EC 1.11.1.7: peroxidase (BRENDA) (part 9 of 10)
Reaction: 2 phenolic donor +

Protein in Momordica charantia: bitter gourd [Fatima 2008]
Substrates and products in Momordica charantia: 2,2-azino-bis-(3-ethylbenz-thiazoline-6-sulfonic acid) + H2O2 -> ? + H2O [Fatima 2008]; o-dianisidine + H2O2 -> ? + H2O [Fatima 2008]
Inhibitors (-) in Momordica charantia: azide [Fatima 2008]; L-cysteine [Fatima 2008]; Sulfide [Fatima 2008]
KM in Momordica charantia: 1.3 mM for o-Dianisidine [Fatima 2008]; 4.9 mM for 2,2-azino-bis-(3-ethylbenz-thiazoline)-6-sulfonic acid [Fatima 2008]
Molecular weight in Momordica charantia: 43000 Da (gel filtration and SDS-PAGE) [Fatima 2008]
pH optimum in Momordica charantia: 5.6 [Fatima 2008]
Temperature optimum in Momordica charantia: 40 °C [Fatima 2008]
Thermal stability in Momordica charantia: 60 °C (retains half of its initial activity after 1 h at 60°C) [Fatima 2008]
Purification in Momordica charantia: ammonium sulfate precipitation, affinity chromatography, and gel filtration [Fatima 2008]
Names used in Momordica charantia: lactoperoxidase [Fatima 2008]

Protein in Brassica oleracea var. capitata: f. alba; f. Rubra [Oztekin 2022]
Substrates and products in Brassica oleracea var. capitata: guaiacol + H2O2 -> tetraguaiacol + H2O [Oztekin 2022]; guaiacol + H2O2 -> ? + H2O [Oztekin 2022]; the enzyme catalyzes the decolourization of Reactive Blue 19 and Acid Blue 25 [Oztekin 2022]
Source tissue in Brassica oleracea var. capitata: callus [Oztekin 2022]
Molecular weight in Brassica oleracea var. capitata: 43000 Da (SDS-PAGE) [Oztekin 2022]; 44000 Da (SDS-PAGE) [Oztekin 2022]
pH optimum in Brassica oleracea var. capitata: 5.5 [Oztekin 2022]; 6 [Oztekin 2022]
Temperature optimum in Brassica oleracea var. capitata: 50 °C [Oztekin 2022]; 60 °C [Oztekin 2022]
Temperature range in Brassica oleracea var. capitata: 20-70 °C (20°C: about 65% of maximal activity, 70°C: about 65% of maximal activity) [Oztekin 2022]; 20-70 °C (20°C: about 65% of maximal activity, 70°C: about 75% of maximal activity) [Oztekin 2022]
Application in Brassica oleracea var. capitata: environmental protection (the removal of textile dyes from wastewater by using plant peroxidases offers environmentally effective solutions) [Oztekin 2022]

Protein in Streptomyces thermoviolaceus: multiple isoforms of peroxidase when grown on xylan as primary carbon source, predominant are P-3 and P-5 [Iqbal 1994]
Substrates and products in Streptomyces thermoviolaceus: 2,2'-azino-bis(3-ethylbenzthiazole-6-sulfonic acid) + H2O2 -> ? [Iqbal 1994]; 2,4-dichlorophenol + H2O2 -> ? [Iqbal 1994]
Cofactors in Streptomyces thermoviolaceus: heme [Iqbal 1994]
Metals and ions in Streptomyces thermoviolaceus: Fe [Iqbal 1994]
Inhibitors (-) in Streptomyces thermoviolaceus: NaN3 [Iqbal 1994]
Subunits in Streptomyces thermoviolaceus: monomer (1 * 82000 and 1 * 60000 for P-3 and P-5 peroxidase respectively, SDS-PAGE) [Iqbal 1994]
Molecular weight in Streptomyces thermoviolaceus: 60000 Da (P-5 peroxidase, gel filtration and SDS-PAGE) [Iqbal 1994]; 82000 Da (P-3 peroxidase, gel filtration and SDS-PAGE) [Iqbal 1994]
pH optimum in Streptomyces thermoviolaceus: 6.5-7 (with 2,4-dichlorophenol as substrate) [Iqbal 1994]
Temperature optimum in Streptomyces thermoviolaceus: 50-65 °C [Iqbal 1994]
Thermal stability in Streptomyces thermoviolaceus: 50 °C (P-3 peroxidase stable for more than 24 h) [Iqbal 1994]; 70 °C (50% activity after 70 min) [Iqbal 1994]

Protein in Rattus norvegicus: studied in [Kimura 1982, Takemoto 2007]
Substrates and products in Rattus norvegicus: guaiacol + H2O2 -> tetraguaiacol + H2O [Kimura 1982]; NO2- + H2O2 -> ? + H2O [Takemoto 2007]
Metals and ions in Rattus norvegicus: Fe [Kimura 1982]
Inhibitors (-) in Rattus norvegicus: benzhydroxamic acid (50% activity at 0.004 mM) [Kimura 1982]
Localisation in Rattus norvegicus: particle-bound (bound) [Kimura 1982]
Source tissue in Rattus norvegicus: small intestine [Kimura 1982]; eosinophil (isolated from peritoneal lavage and gastric wall) [Takemoto 2007]
Subunits in Rattus norvegicus: monomer (1 * 43000, SDS-PAGE) [Kimura 1982]
Molecular weight in Rattus norvegicus: 43000 Da (1 * 43000, SDS-PAGE) [Kimura 1982]; 45000 Da (gel filtration) [Kimura 1982]
Names used in Rattus norvegicus: eosinophil peroxidase [Takemoto 2007]; myeloperoxidase [Takemoto 2007]

Protein in Bubalus bubalis: water buffalo [Ozdemir 2002]; Murrah buffaloe [Sheikh 2009]
Natural substrates and products in Bubalus bubalis: thiocyanate + H2O2 -> ? [Sheikh 2009]
Substrates and products in Bubalus bubalis: reduced 2,2'-azino-bis-(3-ethylbenzthiazole-6-sulfonic acid) + H2O2 -> oxidized 2,2'-azino-bis-(3-ethylbenzthiazole-6-sulfonic acid) + H2O [Ozdemir 2002, Sheikh 2009]
Cofactors in Bubalus bubalis: heme [Sheikh 2009]
Source tissue in Bubalus bubalis: milk [Ozdemir 2002, Sheikh 2009]
pH optimum in Bubalus bubalis: 6 [Ozdemir 2002]
Temperature optimum in Bubalus bubalis: 60 °C [Ozdemir 2002]
Crystal structure in Bubalus bubalis: in complex with thiocyanate, hanging drop vapour diffusion method, using 0.2 M ammonium iodide and 20% (w/v) polyethylene glycol 3350 [Sheikh 2009]
Purification in Bubalus bubalis: Amberlite CG50, CM Sephadex, Sephadex G-100 [Ozdemir 2002]; CM-Sephadex C-50 gel filtration and Sephadex G-100 gel filtration [Sheikh 2009]
Names used in Bubalus bubalis: lactoperoxidase [Sheikh 2009]; LPO [Sheikh 2009]

Protein in Plasmodium falciparum: studied in [Trivedi 2005]
Natural substrates and products in Plasmodium falciparum: as the parasite is susceptible to oxidative stress, this peroxidase may offer antioxidant role by scavenging endogenous H2O2 [Trivedi 2005]
Substrates and products in Plasmodium falciparum: guaiacol + H2O2 -> ? [Trivedi 2005]
Cofactors in Plasmodium falciparum: heme (contains 2 mol of heme per mol of the enzyme. Iron of heme is in Fe-III state) [Trivedi 2005]
KM in Plasmodium falciparum: 0.7 mM for guaiacol (pH 7.2) [Trivedi 2005]
kcat in Plasmodium falciparum: 1.3 s-1 for guaiacol (pH 7.2) [Trivedi 2005]
Specific activity in Plasmodium falciparum: 5.08 µmol/min/mg [Trivedi 2005]
Localisation in Plasmodium falciparum: cytosol [Trivedi 2005]
Subunits in Plasmodium falciparum: dimer (2 * 15000, SDS-PAGE) [Trivedi 2005]; dimer (2 * 15118, MALDI-TOF-mass spectroscopy) [Trivedi 2005]
Molecular weight in Plasmodium falciparum: 15000 Da (2 * 15000, SDS-PAGE) [Trivedi 2005]; 15118 Da (2 * 15118, MALDI-TOF-mass spectroscopy) [Trivedi 2005]; 30000 Da (gel filtration) [Trivedi 2005]

Protein in Lepidium draba: A0A076L8M7 [Sarvandi-Dehghanpoor 2018]
Substrates and products in Lepidium draba: 3,3',5,5'-tetramethylbenzidine + H2O2 -> ? + H2O [Sarvandi-Dehghanpoor 2018]
KM in Lepidium draba: 0.09 mM for 3,3',5,5'-tetramethylbenzidine (pH 6.5, 30°C, 600 mM sorbotol) [Sarvandi-Dehghanpoor 2018]; 0.11 mM for 3,3',5,5'-tetramethylbenzidine (pH 6.5, 30°C, 300 mM glycine) [Sarvandi-Dehghanpoor 2018]; 0.2 mM for 3,3',5,5'-tetramethylbenzidine (pH 6.5, 30°C) [Sarvandi-Dehghanpoor 2018]; 4.5 mM for H2O2 (pH 6.5, 30°C, 600 mM sorbitol) [Sarvandi-Dehghanpoor 2018]; 5.1 mM for H2O2 (pH 6.5, 30°C, 300 mM glycine) [Sarvandi-Dehghanpoor 2018]; 8.74 mM for H2O2 (pH 6.5, 30°C) [Sarvandi-Dehghanpoor 2018]
Temperature optimum in Lepidium draba: 30 °C (optimum temperature without osmolyte) [Sarvandi-Dehghanpoor 2018]; 53 °C (optimum temperature in the presence of glycine (300 mM)) [Sarvandi-Dehghanpoor 2018]; 60 °C (optimum temperature in the presence of sorbitol (600 mM)) [Sarvandi-Dehghanpoor 2018]
Stability in Lepidium draba: structural changes of the enzyme upon exposed to the osmolytes glycine and D-sorbitol, leads to the improvement of stability. [Sarvandi-Dehghanpoor 2018]
Cloning in Lepidium draba: expression in Escherichia coli BL21 (DE3) [Sarvandi-Dehghanpoor 2018]

Protein in Citrus limon: studied in [Pandey 2021]
Metals and ions in Citrus limon: Ca2+ (activates at low concentrations) [Pandey 2021]; Mg2+ (activates at low concentrations) [Pandey 2021]; Mn2+ (activates at low concentrations) [Pandey 2021]; Na+ (activates at low concentrations) [Pandey 2021]
Function in Citrus limon: metabolism (the enzyme is involved in the phenylpropanoid biosynthesis pathway) [Pandey 2021]; physiological function (the enzyme is involved in plant defense mechanisms) [Pandey 2021]
pH optimum in Citrus limon: 7 [Pandey 2021]
Temperature optimum in Citrus limon: 50 °C [Pandey 2021]
Stability in Citrus limon: the enzyme is resistant towards the salts [Pandey 2021]
Cloning in Citrus limon: heterologously expressed in Escherichia coli [Pandey 2021]
Application in Citrus limon: industry (the enzyme is resistant towards the salts and thus, might be a good candidate for industrial exploitation) [Pandey 2021]
Names used in Citrus limon: LPRX [Pandey 2021]

Protein in Sus scrofa: studied in [Kimura 1982, Galijasevic 2007]
Natural substrates and products in Sus scrofa: Br- + H2O2 -> hypobromous acid + H2O [Galijasevic 2007]
Substrates and products in Sus scrofa: Br- + H2O2 -> hypobromous acid + H2O (NO displays the potential capacity to promote substrate switching by modulating substrate selectivity of EPO. In the absence of NO, EPO-Fe(III) primarily converts to compound I and, upon H2O2 exhaustion, it decays rapidly to the ferric form. NO causes a significant increase in the accumulation of EPO compound II) [Galijasevic 2007]
Metals and ions in Sus scrofa: Fe [Kimura 1982]
Inhibitors (-) in Sus scrofa: benzhydroxamic acid (50% activity at 0.0004 mM) [Kimura 1982]
Source tissue in Sus scrofa: intestine [Kimura 1982]
Post-translational modification in Sus scrofa: glycoprotein [Kimura 1982]
Subunits in Sus scrofa: monomer (1 * 51000, SDS-PAGE) [Kimura 1982]
Molecular weight in Sus scrofa: 49000 Da (gel filtration) [Kimura 1982]; 51000 Da (1 * 51000, SDS-PAGE) [Kimura 1982]
Names used in Sus scrofa: eosinophil peroxidase [Galijasevic 2007]; EPO [Galijasevic 2007]

Protein in Cucumis melo var. cantalupo: cultivar Charentais [Chisari 2008]
Substrates and products in Cucumis melo var. cantalupo: guaiacol + H2O2 -> tetraguaiacol + H2O [Chisari 2008]
Inhibitors (-) in Cucumis melo var. cantalupo: D-glucose (87% loss of activity in presence of 1 M D-glucose) [Chisari 2008]; the enzyme keeps its activity in the presence of high D-glucose concentrations (up to 5 M) [Chisari 2008]
IC50 in Cucumis melo var. cantalupo: 710 mM for D-glucose (at pH 7.0 and 25°C) [Chisari 2008]
KM in Cucumis melo var. cantalupo: 24 mM for guaiacol (at pH 7.0 and 25°C) [Chisari 2008]
Source tissue in Cucumis melo var. cantalupo: fruit [Chisari 2008]
pH optimum in Cucumis melo var. cantalupo: 4.5 [Chisari 2008]
Temperature optimum in Cucumis melo var. cantalupo: 45 °C [Chisari 2008]
Thermal stability in Cucumis melo var. cantalupo: 5 °C (75% loss of activity at 5°C) [Chisari 2008]; 70 °C (loses more than 90% of relative activity after 5 min of incubation at 70°C) [Chisari 2008]
Names used in Cucumis melo var. cantalupo: POD [Chisari 2008]

Protein in Cucumis melo var. inodorus: cultivar Amarillo [Chisari 2008]
Substrates and products in Cucumis melo var. inodorus: guaiacol + H2O2 -> tetraguaiacol + H2O [Chisari 2008]
Inhibitors (-) in Cucumis melo var. inodorus: D-glucose [Chisari 2008]; the enzyme keeps its activity in the presence of high D-glucose concentrations (up to 5 M) [Chisari 2008]
IC50 in Cucumis melo var. inodorus: 2110 mM for D-glucose (at pH 7.0 and 25°C) [Chisari 2008]
KM in Cucumis melo var. inodorus: 5.05 mM for guaiacol (at pH 7.0 and 25°C) [Chisari 2008]
Source tissue in Cucumis melo var. inodorus: fruit [Chisari 2008]
pH optimum in Cucumis melo var. inodorus: 4.5 [Chisari 2008]
Temperature optimum in Cucumis melo var. inodorus: 25 °C [Chisari 2008]
Thermal stability in Cucumis melo var. inodorus: 5 °C (69% loss of activity at 5°C) [Chisari 2008]; 70 °C (loses more than 90% of relative activity after 5 min of incubation at 70°C) [Chisari 2008]
Names used in Cucumis melo var. inodorus: POD [Chisari 2008]

Protein in Prunus persica: cultivar Babygold [Jimenez-Atienzar 2007]
Natural substrates and products in Prunus persica: chlorogenic acid + H2O2 -> ? + H2O [Jimenez-Atienzar 2007]
Substrates and products in Prunus persica: 4-methoxy-alpha-naphthol + H2O2 -> ? [Jimenez-Atienzar 2007]
KM in Prunus persica: 0.17 mM for H2O2 (in the presence of chlorogenic acid, in 50 mM sodium acetate buffer (pH 5.0), at 25°C) [Jimenez-Atienzar 2007]; 0.36 mM for chlorogenic acid (in 50 mM sodium acetate buffer (pH 5.0), at 25°C) [Jimenez-Atienzar 2007]; 0.39 mM for 4-methoxy-alpha-naphthol (in 50 mM sodium acetate buffer (pH 5.0), at 25°C) [Jimenez-Atienzar 2007]; 0.48 mM for H2O2 (in the presence of 4-methoxy-alpha-naphthol, in 50 mM sodium acetate buffer (pH 5.0), at 25°C) [Jimenez-Atienzar 2007]
Localisation in Prunus persica: POD activity is found in the soluble fraction [Jimenez-Atienzar 2007]
Source tissue in Prunus persica: fruit [Jimenez-Atienzar 2007]; mesocarp [Jimenez-Atienzar 2007]
Names used in Prunus persica: H2O2 oxidoreductase [Jimenez-Atienzar 2007]; POD [Jimenez-Atienzar 2007]

Protein in Brassica oleracea var. capitata f. rubra: studied in [Somtuerk 2014]
Substrates and products in Brassica oleracea var. capitata f. rubra: 2 guaiacol + H2O2 -> 3,3'-dimethoxy-4,4'-biphenylquinone + H2O [Somtuerk 2014]
Inhibitors (-) in Brassica oleracea var. capitata f. rubra: 4-aminobenzohydrazide [Somtuerk 2014]
Ki in Brassica oleracea var. capitata f. rubra: 0.7 mM for 4-aminobenzohydrazide (pH 6.0, 25°C) [Somtuerk 2014]
IC50 in Brassica oleracea var. capitata f. rubra: 1.05 mM for 4-aminobenzohydrazide (pH 6.0, 25°C) [Somtuerk 2014]
KM in Brassica oleracea var. capitata f. rubra: 0.048 mM for guaiacol (pH 6.0, 25°C) [Somtuerk 2014]
Specific activity in Brassica oleracea var. capitata f. rubra: 3550 µmol/min/mg (pH 6.0, 25°C) [Somtuerk 2014]
Subunits in Brassica oleracea var. capitata f. rubra: x * 69300, SDS-PAGE [Somtuerk 2014]
pH optimum in Brassica oleracea var. capitata f. rubra: 7 [Somtuerk 2014]
Temperature optimum in Brassica oleracea var. capitata f. rubra: 30 °C [Somtuerk 2014]
pH stability in Brassica oleracea var. capitata f. rubra: 5.5 (stable at) [Somtuerk 2014]
Purification in Brassica oleracea var. capitata f. rubra: single step purification using 4-amino benzohydrazide affinity chromatography [Somtuerk 2014]

Protein in Aedes aegypti: studied in [Han 2000]
Substrates and products in Aedes aegypti: guaiacol + H2O2 -> tetraguaiacol + H2O [Han 2000]; is capable of catalyzing polypeptide and chorion protein crosslinking through dityrosine formation during in vitro assays [Han 2000]; tyrosine + H2O2 -> ? [Han 2000]
Specific activity in Aedes aegypti: 10.4 µmol/min/mg (with tyrosine) [Han 2000]
Source tissue in Aedes aegypti: egg (chorion) [Han 2000]
Molecular weight in Aedes aegypti: 63000 Da (SDS-PAGE) [Han 2000]
pH optimum in Aedes aegypti: 8 (with guaiacol as substrate) [Han 2000]
Stability in Aedes aegypti: active for several weeks in 1% SDS [Han 2000]
Storage in Aedes aegypti: 4°C, solubilized protein remains stable in 1% SDS and 2 M urea for months [Han 2000]
Organic solvents in Aedes aegypti: Methanol (resistant) [Han 2000]

Protein in Capra hircus: studied in [Singh 2008]
Substrates and products in Capra hircus: 2,2'-azino-bis(3-ethylbenzthiazoline)-sulfonic acid + H2O2 -> ? [Singh 2008]; thiocyanate + H2O2 -> OSCN- + H2O [Singh 2008]
Cofactors in Capra hircus: heme [Singh 2008]
Metals and ions in Capra hircus: Ca2+ (the calcium binding site is in the proximity of the distal heme cavity) [Singh 2008]
Specific activity in Capra hircus: 5.3 µmol/min/mg (purified enzyme, using 2,2'-azino-bis(3-ethylbenzthiazoline)-sulfonic acid as a substrate, at 25°C) [Singh 2008]
Source tissue in Capra hircus: milk [Singh 2008]
Crystal structure in Capra hircus: hanging drop vapour diffusion method using 20% polyethylene glycol 3350 [Singh 2008]
Purification in Capra hircus: CM-Sephadex gel filtration and Sephadex G-100 gel filtration [Singh 2008]
Names used in Capra hircus: lactoperoxidase [Singh 2008]; LPO [Singh 2008]

Protein in Yersinia pseudotuberculosis: tpx (Q66A71) [Gabrielsen 2010]
Substrates and products in Yersinia pseudotuberculosis: guaiacol + H2O2 -> tetraguaiacol + H2O [Gabrielsen 2010]
Cofactors in Yersinia pseudotuberculosis: heme [Gabrielsen 2010]
Variants in Yersinia pseudotuberculosis: C61S (catalytically inactive) [Gabrielsen 2010]
Subunits in Yersinia pseudotuberculosis: dimer (x-ray crystallography) [Gabrielsen 2010]
Molecular weight in Yersinia pseudotuberculosis: 17590 Da (calculated from amino acid sequence) [Gabrielsen 2010]
Crystal structure in Yersinia pseudotuberculosis: sitting drop vapor diffusion method, using 20% (w/v) PEG 3350, 0.2 M sodium citrate tribasic or 0.1 M sodium malonate pH 5, 12% (w/v) PEG 3350, or 12% (w/v) PEG 3350, 0.05 M Na-HEPES pH 7.0, 1% (w/v) tryptone [Gabrielsen 2010]
Cloning in Yersinia pseudotuberculosis: expressed in Escherichia coli BL21 (deltaDE3) cells [Gabrielsen 2010]
Purification in Yersinia pseudotuberculosis: Ni2+ HisTrap column chromatography [Gabrielsen 2010]
Names used in Yersinia pseudotuberculosis: thiol peroxidase [Gabrielsen 2010]; Tpx (Tpx is an atypical 2-Cys peroxiredoxin) [Gabrielsen 2010]

Protein in Arachis hypogaea: peanut, cationic enzyme [Lindgren 2000]; anionic enzyme; peanut, cationic enzyme [Chibbar 1984]
Substrates and products in Arachis hypogaea: 2,2'-azino-bis(3-ethylbenzthiazole-6-sulfonic acid) + H2O2 -> ? [Lindgren 2000]; guaiacol + H2O2 -> tetraguaiacol + H2O [Lindgren 2000, Chibbar 1984]; 4-aminoantipyrine + H2O2 -> ? [Chibbar 1984]; eugenol + H2O2 -> ? [Chibbar 1984]
Specific activity in Arachis hypogaea: 78 µmol/min/mg (with 2,2'-azino-bis(3-ethylbenzthiazole-6-sulfonic acid)) [Lindgren 2000]
Post-translational modification in Arachis hypogaea: glycoprotein (20% glycosylated) [Lindgren 2000]
Molecular weight in Arachis hypogaea: 40000 Da (cationic peroxidase, SDS-PAGE) [Chibbar 1984]; 42000 Da (anionic peroxidase, SDS-PAGE) [Chibbar 1984]

Protein in Acorus calamus: studied in [Ghosh 2006]
Cofactors in Acorus calamus: heme [Ghosh 2006]
Source tissue in Acorus calamus: leaf [Ghosh 2006]
Subunits in Acorus calamus: x * 32000, SDS-PAGE [Ghosh 2006]
Molecular weight in Acorus calamus: 32000 Da (x * 32000, SDS-PAGE) [Ghosh 2006]
pH optimum in Acorus calamus: 5.6 [Ghosh 2006]
pH range in Acorus calamus: 4-7 (pH 4: about 40% of maximal activity, pH 7: about 35% of maximal activity) [Ghosh 2006]
Temperature optimum in Acorus calamus: 36 °C [Ghosh 2006]
Temperature range in Acorus calamus: 20-60 °C (10°C: about 70% of maximal activity, 60°C: 65% of maximal activity) [Ghosh 2006]
pI in Acorus calamus: 7.93 (isoelectric focusing) [Ghosh 2006]

Protein in Sclerocarya birrea: subsp. Caffra [Mdluli 2005]
Substrates and products in Sclerocarya birrea: reduced 2,2'-azino-bis-(3-ethylbenzthiazole-6-sulfonic acid) + H2O2 -> oxidized 2,2'-azino-bis-(3-ethylbenzthiazole-6-sulfonic acid) + H2O [Mdluli 2005]
KM in Sclerocarya birrea: 1.77 mM for H2O2 [Mdluli 2005]; 9.56 mM for reduced 2,2'-azino-bis-(3-ethylbenzthiazole-6-sulfonic acid) [Mdluli 2005]
Source tissue in Sclerocarya birrea: fruit [Mdluli 2005]
Molecular weight in Sclerocarya birrea: 71000 Da (gel filtration) [Mdluli 2005]
pH optimum in Sclerocarya birrea: 4 (activity with H2O2 + reduced 2,2'-azino-bis-(3-ethylbenzthiazole-6-sulfonic acid)) [Mdluli 2005]
pI in Sclerocarya birrea: 5.4 (chromatofocussing) [Mdluli 2005]
pH stability in Sclerocarya birrea: 7 (30 min, most stable at) [Mdluli 2005]
Thermal stability in Sclerocarya birrea: thermal deactivation curve is biphasic [Mdluli 2005]

Protein in Fragaria vesca: cultivar Madame Moutot [Chisari 2007]
Substrates and products in Fragaria vesca: guaiacol + H2O2 -> tetraguaiacol + H2O [Chisari 2007]
Activators (+) in Fragaria vesca: D-glucose (slight activation in the presence of up to 1 M D-glucose) [Chisari 2007]
Inhibitors (-) in Fragaria vesca: D-fructose [Chisari 2007]
IC50 in Fragaria vesca: 3610 mM for D-fructose (at 25°C) [Chisari 2007]
KM in Fragaria vesca: 18.18 mM for guaiacol (in 0.01 M citrate phosphate buffer (pH 7.0), at 25°C) [Chisari 2007]
Source tissue in Fragaria vesca: fruit [Chisari 2007]
Thermal stability in Fragaria vesca: 40-50 °C (loses over 60% of relative activity after 60 min of incubation at 40°C, loses 60-80% of relative activity after 60 min of incubation at 50°C) [Chisari 2007]
Storage in Fragaria vesca: 4°C, 0.01 M citrate phosphate buffer (pH 7.0), 10 days, 66% loss of activity [Chisari 2007]
Names used in Fragaria vesca: POD [Chisari 2007]

Protein in Senecio squalidus: studied in [Cosio 2009]
Natural substrates and products in Senecio squalidus: class III peroxidases are involved in cell wall metabolism, lignification, wound healing, auxin catabolism, removal of H2O2, oxidation of toxic reductants, defence against pathogen or insect attack, as well as symbiosis and normal cell growth, and can generate highly reactive reactive oxygen species [Cosio 2009]; in vitro, sigma-specific peroxidase does not show enzyme activity with the monophenolic substrates phenol and catechol, or any detectable indole-3-acetic acid oxidase activity [Cosio 2009]
Cofactors in Senecio squalidus: heme [Cosio 2009]
Localisation in Senecio squalidus: cell wall [Cosio 2009]
Source tissue in Senecio squalidus: flower (expression of stigma-specific peroxidase is undetectable in small flower buds, but increases during flower development, to reach a maximum in newly opened flowers when stigmas are most receptive to pollen) [Cosio 2009]; stigma [Cosio 2009]
Names used in Senecio squalidus: class III plant peroxidase [Cosio 2009]; Ssp [Cosio 2009]; stigma-specific peroxidase [Cosio 2009]

Protein in Solanum betaceum: studied in [de los Santos 2020]
Substrates and products in Solanum betaceum: 2,2'-azino-bis (3-ethylbenzthiazoline-6-sulphonic acid) + H2O2 -> ? + H2O [de los Santos 2020]
KM in Solanum betaceum: 0.65 mM for 2,2'-azino-bis (3-ethylbenzthiazoline-6-sulphonic acid) (pH 3.5, 25°C) [de los Santos 2020]
pH optimum in Solanum betaceum: 3.5 [de los Santos 2020]
pH range in Solanum betaceum: 3-4 (pH 3.0: about 90% of maximal activity, pH 4.0: about 25% of maximal activity) [de los Santos 2020]
pH stability in Solanum betaceum: 2.5-3.5 (the enzyme is inactivated at pH from 2.5 to 3.5 with temperatures from 55 to 90 °C (for 5 minutes)) [de los Santos 2020]
Thermal stability in Solanum betaceum: 70 °C (5 min, 40% loss of activity) [de los Santos 2020]; 90 °C (temperature required for total inactivation) [de los Santos 2020]
Application in Solanum betaceum: food industry (study of kinetic characterization, thermal stability and synergistic effect of temperature and pH for peroxidase (POD) and pectin methylesterase (PME) in tomato puree. Inactivation of both enzymes is very important, since these enzymes can have very negative effects on the color, odor, flavor and texture of juices and vegetable beverages during storage. The browning and loss of stability in juices and vegetable beverages, such as tomato puree, can be controlled by applying temperature and pH combinations capable of inactivating these enzymes in a total or partial way, but while respecting the limits organoleptic and legal for juices and vegetable beverages) [de los Santos 2020]
Names used in Solanum betaceum: POD [de los Santos 2020]

Protein in Solanum melongena: studied in [Vernwal 2006]
Substrates and products in Solanum melongena: guaiacol + H2O2 -> tetraguaiacol + H2O [Vernwal 2006]
Inhibitors (-) in Solanum melongena: phenyl hydrazine (competitive) [Vernwal 2006]; Sodium azide (competitive) [Vernwal 2006]
KM in Solanum melongena: 0.33 mM for H2O2 [Vernwal 2006]; 6.5 mM for guaiacol [Vernwal 2006]
Source tissue in Solanum melongena: fruit (juice) [Vernwal 2006]
pH optimum in Solanum melongena: 5.5 [Vernwal 2006]
Temperature optimum in Solanum melongena: 84 °C [Vernwal 2006]

Protein in Sulfolobus acidocaldarius DSM 639: cyp119 (Q55080) (DSM 639) [Rabe 2008]; cyp119 (Q55080) [Koo 2000]
Substrates and products in Sulfolobus acidocaldarius DSM 639: AmplexRed + cumene hydroperoxide -> ? (the initial activity of CYP119 in the presence of cumene hydroperoxide is 5fold higher than that observed with H2O2) [Rabe 2008]; AmplexRed + H2O2 -> ? + H2O [Rabe 2008]; AmplexRed + tert-butyl hydroperoxide -> ? (the initial activity of CYP119 in the presence of tert-butyl hydroperoxide is 2fold higher than that observed with H2O2) [Rabe 2008]; cis-beta-methylstyrene + H2O -> cis-beta-methylstyrene epoxide + H2O (epoxidation takes place with complete retention of the olefin stereochemistry) [Koo 2000]; cis-stilbene + H2O -> cis-stilbene epoxide + H2O (epoxidation takes place with complete retention of the olefin stereochemistry) [Koo 2000]; catalytic mechanism: Thr213 is catalytically important and Thr214 helps to control the iron spin state [Koo 2000]; styrene + H2O2 -> styrene epoxide + H2O (endogenous electron transfer partners for CYP119 remain unknown, highly unlikely that styrene is the natural substrate for CYP119. Catalytic activity can be assayed in the absence of electron donor proteins using H2O2 as the source of oxidizing equivalents. The enzyme is not able to support styrene epoxidation by putidaredoxin/putidaredoxin reductase) [Koo 2000]

Protein in Sphagnum magellanicum: five acidic and five basic isoenzymes [Tutschek 1979]
Substrates and products in Sphagnum magellanicum: caffeic acid + H2O2 -> ? [Tutschek 1979]; ferulic acid + H2O2 -> ? [Tutschek 1979]; p-coumaric acid + H2O2 -> ? [Tutschek 1979]; p-hydroxy-(beta-carboxymethyl)cinnamic acid + H2O2 -> ? [Tutschek 1979]
pH optimum in Sphagnum magellanicum: 5 [Tutschek 1979]
Temperature optimum in Sphagnum magellanicum: 52 °C [Tutschek 1979]
pH stability in Sphagnum magellanicum: 6.5 (above pH 6.5 no activity) [Tutschek 1979]

Protein in Euphorbia characias: studied in [Cosio 2009]
Natural substrates and products in Euphorbia characias: class III peroxidases are involved in cell wall metabolism, lignification, wound healing, auxin catabolism, removal of H2O2, oxidation of toxic reductants, defence against pathogen or insect attack, as well as symbiosis and normal cell growth, and can generate highly reactive reactive oxygen species [Cosio 2009]
Cofactors in Euphorbia characias: heme [Cosio 2009]
Activators (+) in Euphorbia characias: Ca2+ (enhances ELP activity) [Cosio 2009]; Calmodulin (enhances ELP activity) [Cosio 2009]
Source tissue in Euphorbia characias: latex [Cosio 2009]
Names used in Euphorbia characias: class III plant peroxidase [Cosio 2009]; ELP [Cosio 2009]

References:
[Han 2000] Han, Q.; Li, G.; Li, J. Purification and characterization of chorion peroxidase from Aedes aegypti eggs (2000), Arch. Biochem. Biophys., 378, 107-115.
[Lindgren 2000] Lindgren, A.; Ruzgas, T.; Gorton, L.; Csoregi, E.; Bautista Ardila, G.; Sakharov, I.Y.; Gazaryan, I.G. Biosensors based on novel peroxidases with improved properties in direct and mediated electron transfer (2000), Biosens. Bioelectron., 15, 491-497.
[Iqbal 1994] Iqbal, M.; Mercer, D.K.; Miller, P.G.G.; McCarthy, A.J. Thermostable extracellular peroxidases from Streptomyces thermoviolaceus (1994), Microbiology, 140, 1457-1465.
[Chibbar 1984] Chibbar, R.N.; van Huystee, R.B. Characterization of peroxidase in plant cells (1984), Plant Physiol., 75, 956-958.
[Kimura 1982] Kimura, S.; Jellinck, P.H. Studies on mammalian intestinal peroxidase (1982), Biochem. J., 205, 271-279.
[Tutschek 1979] Tutschek, R. Characterization of a peroxidase from Spaghnum magellanicum (1979), Phytochemistry, 18, 1437-1439.
[Ozdemir 2002] Ozdemir, H.; Hacibeyoglu, H.I.; Uslu, H. Purification of lactoperoxidase from creek-water buffalo milk and investigation of kinetic and antibacterial properties (2002), Prep. Biochem. Biotechnol., 32, 143-155.
[Ghosh 2006] Ghosh, M. Antifungal properties of haem peroxidase from Acorus calamus (2006), Ann. Bot., 98, 1145-1153.
[Galijasevic 2007] Galijasevic, S.; Proteasa, G.; Abdulhamid, I.; Abu-Soud, H.M. The potential role of nitric oxide in substrate switching in eosinophil peroxidase (2007), Biochemistry, 46, 406-415.
[Mdluli 2005] Mdluli, K.M. Partial purification and characterisation of polyphenol oxidase and peroxidase from marula fruit (Sclerocarya birrea subsp. Caffra) (2005), Food Chem., 92, 311-323.
[Vernwal 2006] Vernwal, S.K.; Yadav, R.S.; Yadav, K.D. Purification of a peroxidase from Solanum melongena fruit juice (2006), Indian J. Biochem. Biophys., 43, 239-243.
[Trivedi 2005] Trivedi, V.; Srivastava, K.; Puri, S.K.; Maulik, P.R.; Bandyopadhyay, U. Purification and biochemical characterization of a heme containing peroxidase from the human parasite P. falciparum (2005), Protein Expr. Purif., 41, 154-161.
[Takemoto 2007] Takemoto, K.; Ogino, K.; Wang, D.H.; Takigawa, T.; Kurosawa, C.M.; Kamyabashi, Y.; Hibino, Y.; Hitomi, Y.; Ichimura, H. Biochemical characterization of reactive nitrogen species by eosinophil peroxidase in tyrosine nitration (2007), Acta Med. Okayama, 61, 17-30.
[Rabe 2008] Rabe, K.S.; Kiko, K.; Niemeyer, C.M. Characterization of the peroxidase activity of CYP119, a thermostable P450 from Sulfolobus acidocaldarius (2008), Chembiochem, 9, 420-425.
[Chisari 2007] Chisari, M.; Barbagallo, R.N.; Spagna, G. Characterization of polyphenol oxidase and peroxidase and influence on browning of cold stored strawberry fruit (2007), J. Agric. Food Chem., 55, 3469-3476.
[Chisari 2008] Chisari, M.; Barbagallo, R.N.; Spagna, G. Characterization and role of polyphenol oxidase and peroxidase in browning of fresh-cut melon (2008), J. Agric. Food Chem., 56, 132-138.
[Singh 2008] Singh, A.K.; Singh, N.; Sharma, S.; Singh, S.B.; Kaur, P.; Bhushan, A.; Srinivasan, A.; Singh, T.P. Crystal structure of lactoperoxidase at 2.4 A resolution (2008), J. Mol. Biol., 376, 1060-1075.
[Jimenez-Atienzar 2007] Jimenez-Atienzar, M.; Pedreno, M.A.; Caballero, N.; Cabanes, J.; Garcia-Carmona, F. Characterization of polyphenol oxidase and peroxidase from peach mesocarp (Prunus persica L. cv. Babygold) (2007), J. Sci. Food Agric., 87, 1682-1690.
[Fatima 2008] Fatima, A.; Husain, Q. Purification and characterization of a novel peroxidase from bitter gourd (Momordica charantia) (2008), Protein Pept. Lett., 15, 377-384.
[Sheikh 2009] Sheikh, I.A.; Singh, A.K.; Singh, N.; Sinha, M.; Singh, S.B.; Bhushan, A.; Kaur, P.; Srinivasan, A.; Sharma, S.; Singh, T.P. Structural evidence of substrate specificity in mammalian peroxidases: structure of the thiocyanate complex with lactoperoxidase and its interactions at 2.4 A resolution (2009), J. Biol. Chem., 284, 14849-14856.
[Cosio 2009] Cosio, C.; Dunand, C. Specific functions of individual class III peroxidase genes (2009), J. Exp. Bot., 60, 391-408.
[Gabrielsen 2010] Gabrielsen, M.; Zetterstroem, C.E.; Wang, D.; Beckham, K.S.; Elofsson, M.; Isaacs, N.W.; Roe, A.J. Expression, purification, crystallization and initial X-ray diffraction analysis of thiol peroxidase from Yersinia pseudotuberculosis (2010), Acta Crystallogr. Sect. F, 66, 1606-1609.
[Koo 2000] Koo, L.S.; Tschirret-Guth, R.A.; Straub, W.E.; Moënne-Loccoz, P.; Loehr, T.M.; Ortiz de Montellano, P.R. The active site of the thermophilic CYP119 from Sulfolobus solfataricus (2000), J. Biol. Chem., 275, 14112-14123.
[Somtuerk 2014] Somtuerk, B.; Kal?n, R.; Oezdemir, N. Purification of peroxidase from red cabbage (Brassica oleracea var. capitata f. rubra) by affinity chromatography (2014), Appl. Biochem. Biotechnol., 173, 1815-1828 .
[Oztekin 2022] Oztekin, A.; Almaz, Z.; Onlu, S. Production and purification of peroxidases from callus cultures of white and red cabbage for enzymatic decolourization of reactive blue 19 and acid blue 25 dyes (2022), Biocatal. Biotransform., 40, 0000 .
[de los Santos 2020] de los Santos, M.; Jacobi, S.; Miñarro, M.; Balsalobre, J.; Guillén, A.; Gorbe, M. Kinetic characterization, thermal and pH inactivation study of peroxidase and pectin methylesterase from tomato (Solanum betaceum) (2020), Food Sci. Technol., 40, 273-279 .
[Sarvandi-Dehghanpoor 2018] Sarvandi-Dehghanpoor, E.; Riahi-Madvar, A.; Lotfi, S.; Torkzadeh-Mahani, M. Improvement of kinetic properties and thermostability of recombinant Lepidium draba peroxidase (LDP) upon exposed to osmolytes (2018), Int. J. Biol. Macromol., 119, 1036-1041 .
[Pandey 2021] Pandey, V.P.; Tyagi, A.; Ali, S.; Yadav, K.; Yadav, A.; Shasany, A.K.; Dwivedi, U.N. Recombinant expression and characterization of lemon (Citrus limon) peroxidase (2021), Protein Pept. Lett., 28, 469-479 .